Progesterone receptor (gene pr, UniProt Q863K6, BMDBP01630)

Organism: Bos taurus
Type: enzyme
General function: Involved in sequence-specific DNA binding

Associated metabolites
Progesterone